Relations of Homo sapiens ZNF512 in Comparative Toxicogenomics Database, through Pathway Commons
This database curates links between chemicals and genes. Its gene-to-gene pairs are inferred by rule, often only because both genes are linked to the same chemical, so the cited papers may not show a direct effect.

ZNF512 has its expression controlled by NOG [PMID 27188386].
ZNF512 has its state changed by OGA.
ZNF512 is affected by 2-palmitoylglycerol [PMID 37199045]; Arsenic [PMID 25304211]; CGP 52608 [PMID 28238834]; benzo[a]pyrene [PMID 27901495]; cisplatin [PMID 27392435]; copper(II) oxide [PMID 22077320]; cyclosporin A [PMID 25562108]; dorsomorphin [PMID 27188386]; doxorubicin [PMID 29803840]; enzyme inhibitor [PMID 23301498]; ethanol [PMID 28986285]; leflunomide [PMID 28988120]; methylmercury chloride [PMID 28001369]; paracetamol [PMID 26690555]; trichostatin A [PMID 24935251]; urethane [PMID 28818685]; valproic acid [PMID 23179753, 24935251, 25979313, 26272509, 27188386, 29154799].
ZNF512 is in a complex with RORA.